The Mechanosensitive Fluorinated Amphiphilic Cyclophane Potassium Channel (FAC-KCh) Family (TC 1.D.190)
============================================================

Transporter Classification Database family. Class 1: Channels/Pores; subclass 1.D: Non-Ribosomally Synthesized Channels.

The Mechanosensitive Fluorinated Amphiphilic Cyclophane Potassium Channel (FAC-KCh) Family A fluorinated amphiphilic cyclophane composed of fluorinated rigid aromatic units connected via flexible hydrophilic octa(ethylene glycol) chains has been designed (Sato et al. 2022). The cyclophane was incorporated into the hydrophobic layer of lipid bilayer membranes, and it self-assembled to form a supramolecular transmembrane potassium-conducting ion channel. Ion transport was sensitive to mechanical forces applied to the membranes. Channel structures at atomic resolution were determined. This is the first example of a synthetic mechanosensitive potassium channel (Sato et al. 2022).